PRPF38A: pathway-derived functional interactions
Reactome functional interaction network. Organism: Homo sapiens.

PRPF38A acts on [catalysis, shared input] AQR, BCAS2, BUD31, CCDC12, CDC5L, CRNKL1, CTNNBL1, CWC15, CWC22, CWC27, DHX16, EIF4A3, GPKOW, HSPA8, ISY1, PLRG1, PPIE, PPIL1, PPIL2, PPIL3, PRCC, PRPF19, RBM22, RNF113A, SNW1, XAB2, ZNF830.
PRPF38A acts on and is acted on by [catalysis, same complex, shared input] PQBP1, WBP11.
PRPF38A is acted on by [catalysis, same complex, shared input] ALYREF, CDC40, CHERP, DDX23, DDX39B, DDX42, DDX46, DDX5, DHX15, DHX9, EFTUD2, FUS, GTF2F1, GTF2F2, HNRNPA1, HNRNPA2B1, HNRNPA3, HNRNPC, HNRNPD, HNRNPF, HNRNPH1, HNRNPH2, HNRNPK, HNRNPL, HNRNPM, HNRNPR, HNRNPU, IK, MTREX, NCBP1, NCBP2, PCBP1, PCBP2, PHF5A, POLR2A, POLR2B, POLR2C, POLR2D, POLR2E, POLR2F, POLR2G, POLR2H, POLR2I, POLR2J, POLR2K, POLR2L, PRPF6, PRPF8, PTBP1, PUF60, RBM10, RBM17, RBMX, SF3A1, SF3A2, SF3A3, SF3B1, SF3B2, SF3B3, SF3B4, SF3B5, SF3B6, SMNDC1, SMU1, SNRNP200, SNRNP40, SNRPA1, SNRPB, SNRPB2, SNRPD1, SNRPD2, SNRPD3, SNRPE, SNRPF, SNRPG, SNRPN, SRRM1, SRRM2, SRRT, SRSF1, SRSF10, SRSF11, SRSF12, SRSF2, SRSF3, SRSF4, SRSF5, SRSF6, SRSF7, SRSF8, SRSF9, TCERG1, TRA2B, TXNL4A, U2AF1, U2AF1L4, U2AF2, U2SURP, YBX1.
PRPF38A is acted on by [catalysis, shared input] LSM2, LSM3, LSM4, LSM5, LSM6, LSM7, LSM8, PPIH, PRP4K, PRPF3, PRPF31, PRPF4, PRPF40A, RBM25, RBM39, RBM42, RBM5, SART1, SNRNP27, SNRNP70, SNRPA, SNRPC, SNU13, USP39.
PRPF38A is functionally linked, without direction, to [same complex, shared input] ACIN1, BUD13, MFAP1, PNN, RBMX2, RNPS1, SAP18, SNIP1, UBL5, WBP4, ZMAT2.